Pathway figure: c-Rel Is a Myeloid Checkpoint for Cancer Immunotherapy
Paper: c-Rel Is a Myeloid Checkpoint for Cancer Immunotherapy. Ting Li, et al. Nat Cancer. ;1(5):507-517. PMC7808269, F4
Text mining of the figure suggests these Homo sapiens genes: TNF, CCL22, LTA, TNFSF4, CCL2, ISG15, CXCL3, CCL3L3, IL6, SLAMF8, CXCL6, MMP9, CXCL10, CCL4, GPR18, TREM1, MARCO, VCAM1, PTPRJ, CD72, GGT5, CSF3R, DPP4, CD40, SIGLEC9, FPR1, CLEC12A, FPR2, S100A4, TUBA1A, STAP1, RASGRP4, NMI, S100A8, CORO1A, ARAP3, S100A9, HPGDS, FGR, CCND1, MEFV, TREX1, NFKB2, CCL5, CXCR4, ARG1, CYP11A1, CEBPB, DDIT3, VLDLR, FABP4, FBXO32
Text mining of the figure suggests these Mus musculus genes: Tnf, Ccl22, Lta, Tnfsf4, Ccl2, Isg15, Cxcl3, Il6, Slamf8, Mmp9, Cxcl10, Ccl4, Gpr18, Trem1, Trem3, Marco, Vcam1, Ptprj, Cd72, Ggt5, Csf3r, Dpp4, Cd40, Fpr1, Clec12a, Fpr2, S100a4, Tuba1a, Stap1, Rasgrp4, Nmi, S100a8, Coro1a, Arap3, S100a9, Hpgds, Fgr, Ccnd1, Mefv, Trex1, Pd, Nfkb2, Ccl5, Cxcr4, Arg1, Cyp11a1, ac, Cebpb, Ddit3, Vldlr, Fabp4, Fbxo32

Caption: a, b, Results from ingenuity Pathway analysis of the RNA-seq data of bone marrorw-derived WT and Rel−/− MDSCs, showing upregulatated “infla,, atory response” genes(a, red) and downregulated Cebpb downstream genes (b, green) in Rel−/− MDSCs. Statistical significance was determined by calculated a right-tailed Fisher’s Exact Test. All data are pooled from 3 independent experiments.
